Regulated entity: IFNGR2
Type: protein
Organism: Homo sapiens
Identifier: P38484
Protein name: Interferon gamma receptor 2

Curated causal relations that act on it:
- IFNG (Interferon gamma) up-regulates IFNGR2 by binding.
  Evidence (PMID 7673114; Homo sapiens): Ifn-g Binds to the ifn-g Receptor binding subunit (ifn-gR1;receptor chain 1), a species-specific cell surface transmembrane receptor chain (41, 42). A second transmembrane protein (ifn-gR2) (43 45) is required for signal transduction
- JAK2 (Tyrosine-protein kinase JAK2) up-regulates the activity of IFNGR2 by binding.
  Evidence (PMID 23898330; Homo sapiens, macrophage): In the classical model of IFNgamma signaling, dimeric IFNgamma cross-links the IFNGR1 receptor subunit that results in allosteric changes in receptor cytoplasmic domain. This results in movement of JAK2 from receptor subunit IFNGR2 to IFNGR1. The JAKs autophosphorylate and then phosphorylate IFNGR1 cytoplasmic domain. This results in binding, phosphorylation, and dimer formation of STAT1_. The dimeric STAT1_ dissociates from receptor and undergoes nuclear translocation via an intrinsic NLS for specific gene activation
- JAK1 (Tyrosine-protein kinase JAK1) up-regulates the activity of IFNGR2 by phosphorylation.
  Evidence (PMID 19041276; Homo sapiens): The activation of this signaling pathway involves the binding of IFN-g to two IFN-g receptor (IFN-gR) subunits, made up of respective IFNgR1:IFNgR2 pairs, which dimerize upon IFN-g binding to form the IFN-gR complex. Two JAKs, JAK1and JAK2,which bind to each IFN-gR subunits, respectively through their N-terminal domains, both become activated by tyrosine phosphorylation in a JAK2-dependent process.